# naringenin 7-O-methyltransferase
EC 2.1.1.232
Class: Transferases > Transferring one-carbon groups > Methyltransferases
Systematic name: S-adenosyl-L-methionine:(2S)-5,7,4'-trihydroxyflavanone 7-O-methyltransferase
Also called: NOMT

## Reaction
- S-adenosyl-L-methionine + (2S)-naringenin = S-adenosyl-L-homocysteine + (2S)-sakuranetin

## Reactions in KEGG
- S-Adenosyl-L-methionine + Naringenin <=> S-Adenosyl-L-homocysteine + Sakuranetin (R09791)

## Substrates
- S-adenosyl-L-methionine; (2S)-naringenin

## Products
- S-adenosyl-L-homocysteine; (2S)-sakuranetin

## Pathways
- Flavonoid biosynthesis (map00941)
- Biosynthesis of secondary metabolites (map01110)

## Comment
- The enzyme is involved in the biosynthesis of the sakuranetin, an inducible defense mechanism of the plant Oryza sativa (Asian rice) against pathogen attack.

## Orthologs
- naringenin 7-O-methyltransferase (NOMT, K22440)

## History
- EC 2.1.1.232 created 2011

## References
- Rakwal R et al. Naringenin 7-O-methyltransferase involved in the biosynthesis of the flavanone phytoalexin sakuranetin from rice (Oryza sativa L.). Plant Sci 155:213-221 (2000) PMID:10814825
